1,2-bis(2-aminophenoxy)ethane-N,N,N',N'-tetraacetic acid
Chrysemys picta bellii, Comparative Toxicogenomics Database, MeSH C025603

1,2-bis(2-aminophenoxy)ethane-N,N,N',N'-tetraacetic acid affects the activity of protein:
- GRIN1 (PMID 16139540)
